OptFlux repository model iFap484: tRNA
Organism: Faecalibacterium prausnitzii
19 reactions and 19 genes.

reaction | equation | compartment | EC | gene rule | PMID
Alanyl-tRNA synthetase | ATP_C10H16N5O13P3 + L-Alanine_C3H7NO2 + tRNA(Ala)_R → Diphosphate_H4O7P2 + AMP_C10H14N5O7P + L-Alanyl-tRNA(Ala)_C3H6NOR | cytosol | 6.1.1.7 | FAEPRAA2165_01940 | -
Arginyl-tRNA synthetase | ATP_C10H16N5O13P3 + L-Arginine_C6H14N4O2 + tRNA(Arg)_R → Diphosphate_H4O7P2 + AMP_C10H14N5O7P + L-Arginyl-tRNA(Arg)_C6H14N4OR | cytosol | 6.1.1.19 | FAEPRAA2165_01019 | -
Asparaginyl-tRNA synthetase | ATP_C10H16N5O13P3 + L-Asparagine_C4H8N2O3 + tRNA(Asn)_C10H17O10PR2 → Diphosphate_H4O7P2 + AMP_C10H14N5O7P + L-Asparaginyl-tRNA(Asn)_C14H23N2O12PR2 | cytosol | 6.1.1.22 | FAEPRAA2165_00512 | -
Cysteinyl-tRNA synthetase | ATP_C10H16N5O13P3 + L-Cysteine_C3H7NO2S + tRNA(Cys)_R → Diphosphate_H4O7P2 + AMP_C10H14N5O7P + L-Cysteinyl-tRNA(Cys)_C3H6NOSR | cytosol | 6.1.1.16 | FAEPRAA2165_00641 | -
Glutaminyl-tRNA synthetase | ATP_C10H16N5O13P3 + L-Glutamine_C5H10N2O3 + tRNA(Gln)_R → Diphosphate_H4O7P2 + AMP_C10H14N5O7P + L-Glutaminyl-tRNA(Gln)_C5H9N2O2R | cytosol | 6.1.1.18 | FAEPRAA2165_03459 | -
Histidyl-tRNA synthetase | ATP_C10H16N5O13P3 + L-Histidine_C6H9N3O2 + tRNA(His)_R → Diphosphate_H4O7P2 + AMP_C10H14N5O7P + L-Histidyl-tRNA(His)_C6H8N3OR | cytosol | 6.1.1.21 | FAEPRAA2165_02930 | -
Isoleucyl-tRNA synthetase | ATP_C10H16N5O13P3 + L-Isoleucine_C6H13NO2 + tRNA(Ile)_R → Diphosphate_H4O7P2 + AMP_C10H14N5O7P + L-Isoleucyl-tRNA(Ile)_C6H12NOR | cytosol | 6.1.1.5 | FAEPRAA2165_02401 | -
Leucyl-tRNA synthetase | ATP_C10H16N5O13P3 + L-Leucine_C6H13NO2 + tRNA(Leu)_R → Diphosphate_H4O7P2 + AMP_C10H14N5O7P + L-Leucyl-tRNA(Leu)_C6H12NOR | cytosol | 6.1.1.4 | FAEPRAA2165_01679 | -
Lysyl-tRNA synthetase | ATP_C10H16N5O13P3 + L-Lysine_C6H14N2O2 + tRNA(Lys)_R → Diphosphate_H4O7P2 + AMP_C10H14N5O7P + L-Lysine-tRNA (Lys)_C6H14N2OR | cytosol | 6.1.1.6 | FAEPRAA2165_03103 | -
Methionyl-tRNA synthetase | ATP_C10H16N5O13P3 + L-Methionine_C5H11NO2S + tRNA(Met)_R → Diphosphate_H4O7P2 + AMP_C10H14N5O7P + L-Methionyl-tRNA (Met)_C5H10NOSR | cytosol | 6.1.1.10 | FAEPRAA2165_01753 | -
Methionyl-tRNA formyltransferase | 10-Formyltetrahydrofolate_C20H23N7O7 + L-Methionyl-tRNA (Met)_C5H10NOSR → H+ + 5,6,7,8-Tetrahydrofolate_C19H23N7O6 + N-Formylmethionyl-tRNA_C6H9NO2SR | cytosol | 2.1.2.9 | FAEPRAA2165_01548 | -
Phenylalanyl-tRNA synthetase | ATP_C10H16N5O13P3 + L-Phenylalanine_C9H11NO2 + tRNA(Phe)_R → Diphosphate_H4O7P2 + AMP_C10H14N5O7P + L-Phenylalanyl-tRNA(Phe)_C9H10NOR | cytosol | 6.1.1.20 | FAEPRAA2165_00939 and FAEPRAA2165_00940 | -
Prolyl-tRNA synthetase | ATP_C10H16N5O13P3 + L-Proline_C5H9NO2 + tRNA(Pro)_R → Diphosphate_H4O7P2 + AMP_C10H14N5O7P + L-Prolyl-tRNA(Pro)_C5H8NOR | cytosol | 6.1.1.15 | FAEPRAA2165_01396 | -
Seryl-tRNA synthetase | ATP_C10H16N5O13P3 + L-Serine_C3H7NO3 + tRNA(Ser)_R → Diphosphate_H4O7P2 + AMP_C10H14N5O7P + L-Seryl-tRNA(Ser)_C3H6NO2R | cytosol | 6.1.1.11 | FAEPRAA2165_00274 | -
Seryl-tRNA synthetase (selenocystein) | ATP_C10H16N5O13P3 + L-Serine_C3H7NO3 + tRNA(SeCys)_R → Diphosphate_H4O7P2 + AMP_C10H14N5O7P + L-Seryl-tRNA(Sec)_C3H6NO2R | cytosol | 6.1.1.11 | FAEPRAA2165_00274 | -
Threonyl-tRNA synthetase | ATP_C10H16N5O13P3 + L-Threonine_C4H9NO3 + tRNA(Thr)_R → Diphosphate_H4O7P2 + AMP_C10H14N5O7P + L-Threonyl-tRNA(Thr)_C4H8NO2R | cytosol | 6.1.1.3 | FAEPRAA2165_02663 | -
Tryptophanyl-tRNA synthetase | ATP_C10H16N5O13P3 + L-Tryptophan_C11H12N2O2 + tRNA(Trp)_R → Diphosphate_H4O7P2 + AMP_C10H14N5O7P + L-Tryptophanyl-tRNA(Trp)_C11H11N2OR | cytosol | 6.1.1.2 | FAEPRAA2165_02744 | -
tyrosyl-tRNA synthetase | ATP_C10H16N5O13P3 + L-Tyrosine_C9H11NO3 + tRNA(Tyr)_R → Diphosphate_H4O7P2 + AMP_C10H14N5O7P + L-Tyrosyl-tRNA(Tyr)_C9H10NO2R | cytosol | 6.1.1.1 | FAEPRAA2165_02309 | -
Valyl-tRNA synthetase | ATP_C10H16N5O13P3 + L-Valine_C5H11NO2 + tRNA(Val)_R → Diphosphate_H4O7P2 + AMP_C10H14N5O7P + L-Valyl-tRNA(Val)_C5H10NOR | cytosol | 6.1.1.9 | FAEPRAA2165_03499 | -

Genes: FAEPRAA2165_01940, FAEPRAA2165_01019, FAEPRAA2165_00512, FAEPRAA2165_00641, FAEPRAA2165_01548, FAEPRAA2165_03459, FAEPRAA2165_02930, FAEPRAA2165_02401, FAEPRAA2165_01679, FAEPRAA2165_03103, FAEPRAA2165_01753, FAEPRAA2165_00939, FAEPRAA2165_00940, FAEPRAA2165_01396, FAEPRAA2165_00274, FAEPRAA2165_02663, FAEPRAA2165_02744, FAEPRAA2165_02309, FAEPRAA2165_03499